Pathway: glycerol degradation via glycerol kinase pathway
Organism: Brucella suis (strain ATCC 23445 / NCTC 10510)

Class: Polyol metabolism

Sub-pathway: sn-glycerol 3-phosphate from glycerol
Step 1 of 1: Glycerol kinase, gene glpK (BSUIS_B0444), UniProt A9WYC6, EC 2.7.1.30
  glycerol + ATP = sn-glycerol 3-phosphate + ADP + H(+) [RHEA:21644]
  Regulation: Inhibited by fructose 1,6-bisphosphate (FBP).
  Evidence for the pathway: by sequence model
